Organism: Saccharomyces cerevisiae S288C
EC: 3.1.1.5
Location: Cell membrane; Lipid-anchor, GPI-anchor (Potential)
General function: Involved in metabolic process
Specific function: Sequentially removes both fatty acyl groups from diacylglycerophospholipids and therefore has both phospholipase A and lysophospholipase activities. Substrate preference is phosphatidylserine > phosphatidylinositol. Does not cleave phosphatidylcholine, phosphatidylethanolamine, phosphatidic acid and phosphatidylinositol-bisphosphate

## Reactions
hydron + Glycerophosphocholine + fatty acid <=> 1-O-acylglycerophosphocholine + water

## Pathways
Glycerophospholipid metabolism (PW002493); Glycerophospholipid metabolism (ec00564)

## Metabolites
Glycerophosphocholine; sn-Glycero-3-phosphocholine; hydron; water

## Gene Ontology
Function: catalytic activity; hydrolase activity; hydrolase activity, acting on ester bonds; lipase activity; phospholipase activity
Process: metabolic process; organophosphate metabolic process; phospholipid metabolic process; phospholipid catabolic process

## References
PMID 9169874, PMID 10497163

Protein: Lysophospholipase 3 (PLB3, YOL011W, UniProt Q08108); also called Phospholipase B 3